# Plastoquinol-9 Biosynthesis (SMP0012043, PW012904)

Organism: Arabidopsis thaliana
Category: Metabolite Pathway / Metabolic

## Summary
Plastoquinol-9 biosynthesis is a pathway that begins in the cytosol and endoplasmic reticulum and ends in the chloroplast by which L-tyrosine and geranylgeranyl diphosphate become plastoquinol-9, ubiquinone analogs and benzoquinone electron carriers. The subpathway that synthesizes homogentisate from L-tryptophan occurs in the cytosol. First, tryptophan aminotransferase uses a pyridoxal 5'-phosphate as a cofactor to convert L-tryptophan into 4-hydroxyphenylpyruvate. Second, 4-hydroxyphenylpyruvate dioxygenase uses Fe2+ as a cofactor to convert 4-hydroxyphenylpyruvate into homogentisate. The subpathway that synthesizes solanesyl diphosphate from geranylgeranyl diphosphate occurs in the endoplasmic reticulum and the single reaction is catalyzed by solanesyl diphosphate which requires a magnesium ion as a cofactor. Solanesyl diphosphate must then be transported out of the endoplasmic reticulum into the cytosol by a yet undiscovered solanesyl diphosphate transporter. The last two reactions are localized to the chloroplast inner membrane (coloured dark green in the image). First, homogentisate solanesyltransferase catalyzes the conversion of solanesyl diphosphate and homogentisate into 2-methyl-6-solanesyl-1,4-benzoquinol, requiring magnesium ion as a cofactor. Second, 2-methyl-6-phytyl-1,4-hydroquinone methyltransferase catalyzes the conversion of 2-methyl-6-solanesyl-1,4-benzoquinol into plastoquinol-9.

## Proteins
solanesyl diphosphate synthase 1 (SPS1, Q8S948); tryptophan aminotransferase (TAA1, Q9S7N2); homogentisate solanesyltransferase (HST, Q1ACB3); 4-hydroxyphenylpyruvate dioxygenase (PDS1, P93836); solanesyl diphosphate transporter (?, Z0Z000); 2-methyl-6-phytyl-1,4-hydroquinone methyltransferase (APG1, Q9LY74)

## Metabolites
2-methyl-6-solanesyl-1,4-benzoquinol; 4-Hydroxyphenylpyruvic acid; Carbon dioxide; Geranylgeranyl-PP; Homogentisic acid; Hydrogen Ion; Isopentenyl pyrophosphate; L-Glutamic acid; L-Tyrosine; Oxoglutaric acid; Oxygen; Pyrophosphate; S-Adenosylhomocysteine; S-Adenosylmethionine; Solanesyl-PP; plastoquinol-9

## Reactions and transport
1. Oxoglutaric acid + L-Tyrosine <=> 4-Hydroxyphenylpyruvic acid + L-Glutamic acid; catalysed by tryptophan aminotransferase (TAA1); EC 2.6.1.5; in Cytosol
2. 4-Hydroxyphenylpyruvic acid + Oxygen => Carbon dioxide + Homogentisic acid; catalysed by 4-hydroxyphenylpyruvic acid dioxygenase (PDS1); EC 1.13.11.27; in Cytosol
3. Geranylgeranyl-PP + 5 Isopentenyl pyrophosphate => Solanesyl-PP + 5 Pyrophosphate; catalysed by solanesyl diphosphate synthase 1 (SPS1); EC 2.5.1.85; in Endoplasmic Reticulum
4. Transport: Solanesyl-PP [Endoplasmic Reticulum] => Solanesyl-PP [Cytosol]; transporter: solanesyl diphosphate transporter (?)
5. Hydrogen Ion + Solanesyl-PP + Homogentisic acid => 2-methyl-6-solanesyl-1,4-benzoquinol + Carbon dioxide + Pyrophosphate; catalysed by homogentisate solanesyltransferase (HST); EC 2.5.1.117; in Chloroplast
6. 2-methyl-6-solanesyl-1,4-benzoquinol + S-Adenosylmethionine => Hydrogen Ion + S-Adenosylhomocysteine + plastoquinol-9; catalysed by 2-methyl-6-phytyl-1,4-hydroquinone methyltransferase (APG1); EC 2.1.1.295; in Chloroplast

## Linked pathways
L-tyrosine Biosynthesis via L-Tyrosine

## References
PMID 15784989, PMID 15653808, PMID 20400515, PMID 22108404, PMID 21255165, PMID 11130712, PMID 10198110, PMID 15301540, PMID 15084729, PMID 12437513, PMID 16408209, PMID 17569077, PMID 10907853, PMID 12787252